MNXR204516: reaction in the MetaNetX namespace

Reaction: NADH (MNXM10) + 2 Cob(II)yrinate a,c diamide (MNXM1582158) = 2 Cob(I)yrinate a,c diamide (MNXM1582157) + H(+) (MNXM1) + NAD(+) (MNXM8)
Mass and charge balanced.
Compounds:
- NADH (MNXM10; chebi:57945), C21H27N7O14P2, charge -2, SMILES NC(=O)C1=CN([C@@H]2O[C@H](COP(=O)([O-])OP(=O)([O-])OC[C@H]3O[C@@H](N4C=NC5=C4N=CN=C5N)[C@H](O)[C@@H]3O)[C@@H](O)[C@H]2O)C=CC1
- Cob(II)yrinate a,c diamide (MNXM1582158; vmhM:co2dam), C45H61CoN6O12, charge 1, SMILES [Co+2].[H]/N=C(/O)C[C@@]1(C)[C@H](CCC(=O)O)C2=C(C)C3=NC(=CC4=NC(=C(C)C5=N[C@H]([C@H](CC(=O)O)[C@@]5(C)CCC(=O)O)[C@]1(C)N2)[C@@H](CCC(=O)O)C4(C)C)[C@@H](CCC(=O)O)[C@]3(C)CC([NH-])=O
- Cob(I)yrinate a,c diamide (MNXM1582157; vmhM:co1dam), C45H61CoN6O12, charge 0, SMILES [Co+].[H]/N=C(/O)C[C@@]1(C)[C@H](CCC(=O)O)C2=C(C)C3=NC(=CC4=NC(=C(C)C5=NC([C@H](CC(=O)O)[C@@]5(C)CCC(=O)O)[C@]1(C)N2)[C@@H](CCC(=O)O)C4(C)C)[C@@H](CCC(=O)O)[C@]3(C)CC([NH-])=O
- H(+) (MNXM1; mnx:PROTON), H, charge 1, SMILES [H+]
- NAD(+) (MNXM8; chebi:57540), C21H26N7O14P2, charge -1, SMILES NC(=O)C1=CC=C[N+]([C@@H]2O[C@H](COP(=O)([O-])OP(=O)([O-])OC[C@H]3O[C@@H](N4C=NC5=C4N=CN=C5N)[C@H](O)[C@@H]3O)[C@@H](O)[C@H]2O)=C1

The same reaction in each source database:
- VMH CYRDAR: Nicotinamide adenine dinucleotide - reduced + 2 Cob(II)yrinate a,c diamide => h + Nicotinamide adenine dinucleotide + 2 Cob(I)yrinate a,c diamide
